YLR157C-B (SGD:S000007374)
GO-CAM causal activity model. Organism: Saccharomyces cerevisiae S288C.

Annotated activities:
- YLR157C-B has DNA-directed DNA polymerase activity [sequence similarity: PMID 9582191]
- YLR157C-B has RNA binding [sequence similarity: PMID 9582191]
- YLR157C-B has RNA nuclease activity [sequence similarity: PMID 9582191]
- YLR157C-B has RNA-directed DNA polymerase activity [sequence similarity: PMID 9582191]
- YLR157C-B acts in retrotransposition [sequence similarity: PMID 9582191]
- YLR157C-B has peptidase activity [sequence similarity: PMID 9582191]
- YLR157C-B has zinc ion binding [automatically integrated combinatorial: PMID 30358795]
Other statements:
- YLR157C-B (located in nucleus) [direct assay: PMID 9448009]
- YLR157C-B (located in retrotransposon nucleocapsid) [sequence similarity: PMID 9582191]